Regulog: Ddes_0528, DESPIG_03026 - Desulfovibrionales
Species: Desulfovibrionales
Database: RegPrecise 3
Biological process: Nitrosative stress response
Regulator family: CRP
Regulator type: Transcription factor
Genomes: Desulfovibrio piger ATCC 29098 (2 genes); Desulfovibrio desulfuricans subsp. desulfuricans str. ATCC 27774 (2 genes)
Most common sites: CTGTGAAAAGATTCCCTG, TTGTGACGATGGTCACAG, TTGTGACTACAGTCACAG, TTGTGCGTATACTCACAG

Regulated gene orthologs, most conserved first:
- hcpR2 (transcriptional regulator, Crp/Fnr family): 2 of 2 genomes (DESPIG_03026, Ddes_0528)
